MNXR145094: Glycolate exchange

Reaction: glycolate (MNXM222) [side 1] = glycolate (MNXM222) [side 2]
Mass and charge balanced. Transport between compartments.
Compounds:
- glycolate (MNXM222; chebi:29805), C2H3O3, charge -1, SMILES O=C([O-])CO

The same reaction in each source database:
- BiGG EX_glyclt_e (Glycolate exchange): Glycolate C2H3O3 [model boundary] = Glycolate C2H3O3 [extracellular]
- BiGG GLYCLTt (Glycolate transport via diffusion): Glycolate C2H3O3 [cytosol] = Glycolate C2H3O3 [extracellular]
- BiGG GLYCLTtex (Glycolate transport via diffusion (extracellular to periplasm)): Glycolate C2H3O3 [periplasm] = Glycolate C2H3O3 [extracellular]
- BiGG GLYCLTth (Glycolate transport, chloroplast): Glycolate C2H3O3 [chloroplast] = Glycolate C2H3O3 [cytosol]
- BiGG GLYCLTtm (Glycolate transport, mitochondria): Glycolate C2H3O3 [mitochondrion] = Glycolate C2H3O3 [cytosol]
- BiGG GLYCLTtp (Glycolate transport, glyoxysome): Glycolate C2H3O3 [peroxisome] = Glycolate C2H3O3 [cytosol]
- BiGG SK_glyclt_c (Sink glyclt(c)): Glycolate C2H3O3 [model boundary] = Glycolate C2H3O3 [cytosol]
- Rhea 29447: glycolate(in) = glycolate(out)
- SABIO-RK 12468: Glycolate [inside] <=> Glycolate [outside]
- ModelSEED rxn08653 (glycolate transport via diffusion (extracellular to periplasm); GLYCLTtex; RXN0-5111.cp; glycolate transport via diffusion; nk; transport of glycolate (passive)): Glycolate [inside] = Glycolate [outside]
- ModelSEED rxn12426 (R_Ex15; RXN0-5111.cp; glycolate transport via diffusion; nk; transport of glycolate (passive)): Glycolate [inside] = Glycolate [outside]
- ModelSEED rxn28666 (RXN0-5111.cp; glycolate transport via diffusion; nk; transport of glycolate (passive)): Glycolate [outside] = Glycolate [inside]
- ModelSEED rxn31173 (R_TCP17; RXN0-5111.cp; glycolate transport via diffusion; nk; transport of glycolate (passive)): Glycolate [inside] = Glycolate [outside]
- ModelSEED rxn31190 (R_TCX3; RXN0-5111.cp; glycolate transport via diffusion; nk; transport of glycolate (passive)): Glycolate [inside] = Glycolate [outside]
- ModelSEED rxn34295 (nk; RXN0-5111.cp; R_TCM23; glycolate transport via diffusion; transport of glycolate (passive)): Glycolate [inside] = Glycolate [outside]
- VMH GLYCLTtd: glycolate [cytosol] => glycolate [extracellular]
- VMH GLYCLTtex: glycolate [extracellular] => glycolate [periplasm]
- VMH GLYCLTtm: glycolate [mitochondrion] => glycolate [cytosol]
- VMH GLYCLTtp: glycolate [cytosol] => glycolate [peroxisome]
